Selenocysteinyl-tRNA(Sec) biosynthesis in Buchnera aphidicola subsp. Acyrthosiphon pisum (strain APS) (Acyrthosiphon pisum symbiotic bacterium)

Class: Aminoacyl-tRNA biosynthesis

Sub-pathway: L-seryl-tRNA(Sec) from L-serine and tRNA(Sec)
Step 1 of 1: Serine--tRNA ligase, gene serS (BU313), UniProt P57398, EC 6.1.1.11
  tRNA(Ser) + L-serine + ATP = L-seryl-tRNA(Ser) + AMP + diphosphate + H(+) [RHEA:12292]
  tRNA(Sec) + L-serine + ATP = L-seryl-tRNA(Sec) + AMP + diphosphate + H(+) [RHEA:42580]
  Location: Cytoplasm
  Evidence for the pathway: by sequence model
